araldite
Mus musculus, Comparative Toxicogenomics Database, MeSH C005752

Araldite results in increased expression of mRNA:
- Il10, Il13, Il4 (PMID 14599759)

Interactions in context:
- araldite promotes the reaction [EPHX1 protein results in increased metabolism of stilbene oxide analog] (PMID 2043152)
